Type: protein
Organism: Homo sapiens

Curated causal relations that act on it:
- PEX14 (Peroxisomal membrane protein PEX14) up-regulates the activity of [this protein] by binding.
  Evidence (PMID 15798189; in vitro): Pex14 interacts via its proline-rich motif with the SH3 domain of [this protein]. We conclude that the association of [this protein] with Pex14 is an essential step in peroxisomal protein import

Regulated entity: PEX13
Identifier: Q92968
Protein name: Peroxisomal membrane protein PEX13